MNXR159349: 2-lysophosphatidylethanolamine O-acyl transferase (22:6(4Z,7Z,10Z,13Z,16Z,19Z)/18:3(9Z,12Z,15Z))

Reaction: 1-22:6(4Z,7Z,10Z,13Z,16Z,19Z)-2-lysophosphatidylethanolamine (MNXM1091658) + (9Z,12Z,15Z)-octadecatrienoyl-CoA (MNXM1104785) = Phosphatidylethanolamine(22:6(4Z,7Z,10Z,13Z,16Z,19Z)/18:3(9Z,12Z,15Z)) (MNXM1093917) + CoA (MNXM727276)
Not balanced or not checked.
Compounds:
- 1-22:6(4Z,7Z,10Z,13Z,16Z,19Z)-2-lysophosphatidylethanolamine (MNXM1091658; biggM:1agpe226)
- (9Z,12Z,15Z)-octadecatrienoyl-CoA (MNXM1104785; chebi:74034), C39H60N7O17P3S, charge -4, SMILES CC/C=C\C/C=C\C/C=C\CCCCCCCC(=O)SCCNC(=O)CCNC(=O)[C@H](O)C(C)(C)COP(=O)([O-])OP(=O)([O-])OC[C@H]1O[C@@H](N2C=NC3=C2N=CN=C3N)[C@H](O)[C@@H]1OP(=O)([O-])[O-]
- Phosphatidylethanolamine(22:6(4Z,7Z,10Z,13Z,16Z,19Z)/18:3(9Z,12Z,15Z)) (MNXM1093917; biggM:pe226n3183n3)
- CoA (MNXM727276; chebi:57287), C21H32N7O16P3S, charge -4, SMILES CC(C)(COP(=O)([O-])OP(=O)([O-])OC[C@H]1O[C@@H](N2C=NC3=C2N=CN=C3N)[C@H](O)[C@@H]1OP(=O)([O-])[O-])[C@@H](O)C(=O)NCCC(=O)NCCS

The same reaction in each source database:
- BiGG LPEAT_DHA_ALNA_sn2_c (2-lysophosphatidylethanolamine O-acyl transferase (22:6(4Z,7Z,10Z,13Z,16Z,19Z)/18:3(9Z,12Z,15Z))): Coenzyme A + Phosphatidylethanolamine(22:6(4Z,7Z,10Z,13Z,16Z,19Z)/18:3(9Z,12Z,15Z)) = Alpha-Linolenoyl-CoA + 1-22:6(4Z,7Z,10Z,13Z,16Z,19Z)-2-lysophosphatidylethanolamine
